MNXR201645: reaction in the MetaNetX namespace

Reaction: H(+) + nicotinamide + N(2)-(ADP-D-ribosyl)-guanine = guanine + NAD(+)
Mass and charge balanced.

The same reaction in each source database:
- Rhea 71903: guanine + NAD(+) = N(2)-(ADP-D-ribosyl)-guanine + nicotinamide + H(+)
